One subsystem of OptFlux repository model iAbaylyiV4, a genome-scale metabolic model of Acinetobacter baylyi ADP1: 1 reaction and 1 gene.
The model file names no subsystems; reactions are grouped by the subsystem or pathway that their identifiers have in BiGG, VMH, KEGG or MetaCyc, so a group may be only a fragment of its pathway.

reaction | equation | compartment | EC | gene rule | PMID
aspartate 1-decarboxylase | l-aspartate -> beta-alanine + co2 | cytosol | - | panD [ACIAD2911] | -

Subsystem: superpathway of coenzyme A biosynthesis I (bacteria)